# Acetyl-CoA + 7 Malonyl-CoA + Acyl-carrier protein <=> 3,5,7,9,11,13,15-Heptaoxo-hexadecanoyl-[acp] + 7 CO2 + 7 CoA
KEGG reaction R06635

Equation:
Acetyl-CoA + 7 Malonyl-CoA + Acyl-carrier protein <=> 3,5,7,9,11,13,15-Heptaoxo-hexadecanoyl-[acp] + 7 CO2 + 7 CoA

Compounds:
  CoA (C00010, C21H36N7O16P3S)
  CO2 (C00011, CO2)
  Acetyl-CoA (C00024, C23H38N7O17P3S)
  Malonyl-CoA (C00083, C24H38N7O19P3S)
  Acyl-carrier protein (C00229, HSR)
  3,5,7,9,11,13,15-Heptaoxo-hexadecanoyl-[acp] (C12348, C16H17O8SR)

Substrate-product pairs:
  CoA / Acetyl-CoA (RC00004)
  CoA / Malonyl-CoA (RC00004)
  Acetyl-CoA / 3,5,7,9,11,13,15-Heptaoxo-hexadecanoyl-[acp] (RC02729)
  Malonyl-CoA / 3,5,7,9,11,13,15-Heptaoxo-hexadecanoyl-[acp] (RC02931)
  Malonyl-CoA / 3,5,7,9,11,13,15-Heptaoxo-hexadecanoyl-[acp] (RC02932)

Pathways:
  Biosynthesis of type II polyketide backbone (map01056)

Enzymes:
  (EC 2.3.1.-)

Orthologs:
  minimal PKS ketosynthase (KS/KS alpha) (actI1, oxyA, K05551)
  minimal PKS chain-length factor (CLF/KS beta) (actI2, oxyB, K05552)
  minimal PKS acyl carrier protein (actI3, oxyC, K05553)
